Glycerophospholipid metabolism in an organism that the file does not name
Subsystem of OptFlux repository model iCyn731, a genome-scale metabolic model of an organism that the file does not name. It holds 6 reactions and 4 genes.
The model file names no subsystems; reactions are grouped by the subsystem or pathway that their identifiers have in BiGG, VMH, KEGG or MetaCyc, so a group may be only a fragment of its pathway.

1. sn-Glycerol-3-phosphate:NADP+ 2-oxidoreductase, EC 1.1.1.94
   NADP + Glycerol-3-phosphate <-> H+ + NADPH + Glycerone-phosphate  (cytosol)
   Genes: Cyan7425_2777

2. L-2-Lysophosphatidylethanolamine aldehydohydrolase, EC 3.1.1.5
   H2O + L-1-Lysophosphatidylethanolamine <-> Carboxylic acid + Glycerophosphoethanolamine  (cytosol)
   Genes: (Cyan7425_3067) and (Cyan7425_4116)

3. 1-Acyl-sn-glycero-3-phosphocholine acylhydrolase, EC 3.1.1.5
   H2O + 2-Lysolecithin <-> H+ + Glycerophosphocholine + Carboxylic acid  (cytosol)
   Genes: (Cyan7425_3067) and (Cyan7425_4116)

4. S-Adenosyl-L-methionine:phosphodimethylethanolamine, EC 2.1.1.103
   H+ + S-Adenosyl-homocysteine + Phosphocholine -> S-Adenosyl-L-methionine + Phosphodimethylethanolamine  (cytosol)
   Genes: Cyan7425_4657

5. S-Adenosyl-L-methionine:methylethanolamine phosphate, EC 2.1.1.103
   S-Adenosyl-L-methionine + N-Methylethanolamine phosphate -> H+ + S-Adenosyl-homocysteine + Phosphodimethylethanolamine  (cytosol)
   Genes: Cyan7425_4657

6. S-Adenosyl-L-methionine:ethanolamine-phosphate N-methyltransferase, EC 2.1.1.103
   S-Adenosyl-L-methionine + Phosphoethanolamine -> H+ + S-Adenosyl-homocysteine + N-Methylethanolamine phosphate  (cytosol)
   Genes: Cyan7425_4657